Reaction: (11Z)-eicosenoyl-CoA (MNXM1103876) + cholesterol (MNXM726122) = cholesteryl (11Z)-icosenoate (MNXM35509) + CoA (MNXM727276)
Mass and charge balanced.
Compounds:
- (11Z)-eicosenoyl-CoA (MNXM1103876; chebi:74069), C41H68N7O17P3S, charge -4, SMILES CCCCCCCC/C=C\CCCCCCCCCC(=O)SCCNC(=O)CCNC(=O)[C@H](O)C(C)(C)COP(=O)([O-])OP(=O)([O-])OC[C@H]1O[C@@H](N2C=NC3=C2N=CN=C3N)[C@H](O)[C@@H]1OP(=O)([O-])[O-]
- cholesterol (MNXM726122; chebi:16113), C27H46O, charge 0, SMILES CC(C)CCC[C@@H](C)[C@H]1CC[C@H]2[C@@H]3CC=C4C[C@@H](O)CC[C@]4(C)[C@H]3CC[C@]12C
- cholesteryl (11Z)-icosenoate (MNXM35509; chebi:88795), C47H82O2, charge 0, SMILES CCCCCCCC/C=C\CCCCCCCCCC(=O)O[C@H]1CC[C@@]2(C)C(=CC[C@H]3[C@@H]4CC[C@H]([C@H](C)CCCC(C)C)[C@@]4(C)CC[C@@H]32)C1
- CoA (MNXM727276; chebi:57287), C21H32N7O16P3S, charge -4, SMILES CC(C)(COP(=O)([O-])OP(=O)([O-])OC[C@H]1O[C@@H](N2C=NC3=C2N=CN=C3N)[C@H](O)[C@@H]1OP(=O)([O-])[O-])[C@@H](O)C(=O)NCCC(=O)NCCS

The same reaction in each source database:
- BiGG: Coenzyme A + Cholest-5-En-3Beta-Yl (11Z-Eicosenoate) = Chsterol c + 11-cis-eicosenoyl-CoA
- VMH: cholesterol + 11-cis-eicosenoyl-CoA => Coenzyme A + Cholest-5-En-3Beta-Yl (11Z-Eicosenoate)

Names: Acyl Coenzyme A:Cholesterol O-Acyltransferase

Source identifiers: BiGG HMR_3648, VMH HMR_3648
MetaNetX MNXR158737
